AP4B1: pathway-derived functional interactions
Reactome functional interaction network. Organism: Homo sapiens.

AP4B1 is functionally linked, without direction, to [same complex, shared input] APP.
AP4B1 is functionally linked, without direction, to [same complex] AP4E1, AP4M1, AP4S1.